Nassar2022 - Metagenomics Classification Task for Scientific Literature Text (BioModels MODEL2304210001)

This is a use case to show that, given any automatic metagenomic classification model for the documents, we can convert those to ONNX (Open Neural Network Exchange) format; it also consists of the Dockerfile that can be used to prepare a docker image. This conversion ensures interoperability and open access. The ONNX format utility can perform the following essential tasks: model conversion, inference, inspection, and optimization. Reference: 1) https://github.com/elixir-europe/biohackathon-projects-2022/tree/main/9 2) https://www.ebi.ac.uk/biomodels/search?query=Maaly+Nassar&domain=biomodels 3) https://gitlab.com/maaly7/emerald_metagenomics_annotations 4) This model is built upon the model of the following publication: Maaly Nassar, Alexander B Rogers, Francesco Talo', Santiago Sanchez, Zunaira Shafique, Robert D Finn, Johanna McEntyre, A machine learning framework for discovery and enrichment of metagenomics metadata from open access publications, GigaScience, Volume 11, 2022, giac077, https://doi.org/10.1093/gigascience/giac077
Publication: A machine learning framework for discovery and enrichment of metagenomics metadata from open access publications. | Maaly Nassar, Rogers AB, Talo' F, Sanchez S, Shafique Z, Finn RD, McEntyre J | GigaScience , 8/ 2022 , Volume 11 , pages: giac077 , DOI: 10.1093/gigascience/giac077 | European Molecular Biology Laboratory, European Bioinformatics Institute (EMBL-EBI), Wellcome Trust Genome Campus, Hinxton, Cambridge CB10 1SD, UK. | Metagenomics is a culture-independent method for studying the microbes inhabiting a particular environment. Comparing the composition of samples (functionally/taxonomically), either from a longitudinal study or cross-sectional studies, can provide clues into how the microbiota has adapted to the environment. However, a recurring challenge, especially when comparing results between independent studies, is that key metadata about the sample and molecular methods used to extract and sequence the genetic material are often missing from sequence records, making it difficult to account for confounding factors. Nevertheless, these missing metadata may be found in the narrative of publications describing the research. Here, we describe a machine learning framework that automatically extracts essential metadata for a wide range of metagenomics studies from the literature contained in Europe PMC. This framework has enabled the extraction of metadata from 114,099 publications in Europe PMC, including 19,900 publications describing metagenomics studies in European Nucleotide Archive (ENA) and MGnify. Using this framework, a new metagenomics annotations pipeline was developed and integrated into Europe PMC to regularly enrich up-to-date ENA and MGnify metagenomics studies with metadata extracted from research articles. These metadata are now available for researchers to explore and retrieve in the MGnify and Europe PMC websites, as well as Europe PMC annotations API.

Format: Open Neural Network Exchange

Annotations: is (1 statement); BioModels Database MODEL2304210001; isDescribedBy (1 statement)